Organism: Homo sapiens

Complexes listed under this subunit:
- [this subunit] x4 [PDB; PDB:8dnf]
- [this subunit] x5, MYBPC3 x11 [PDB; PDB:6cxj, PDB:6g2t, PDB:6cxi]
- [this subunit] x2, SETD3 x2 [PDB; PDB:6wk1, PDB:6wk2, PDB:6v62, PDB:6v63]

Subunit: ACTG1